Organism: Homo sapiens
Source: Lambert2018, tfcat annot

Members (13):
- CTBP1, EID1, MAML1, MDFI, MDM2, MN1, MYBBP1A, NAB2, NRIP1, PKNOX2, PSMC5, RBAK, SMARCD3

Category: Co-activation;TF Binding: TF co-factor binding;TF Gene Candidate